Organism: Homo sapiens

Ligands in cell-cell communication lists:
HLA-E (HLA class I histocompatibility antigen, alpha chain E): listed by CellChatDB v2, CellPhoneDB v5, ICELLNET v2; MHC-I signalling; cell-cell contact; Signaling by HLA; ligand-receptor; HLA recognition; PMID 28484462, 15771571, 9486650

Receptor: KLRD1+KLRC2